# Usher syndrome type-1C protein-binding protein 1
KEGG ortholog K21881
Symbol: USHBP1, MCC2

Functional classification:
* KEGG Orthology (KO) > Brite Hierarchies > Protein families: signaling and cellular processes > Cilium and associated proteins
* Cilium and associated proteins > Primary cilia and associated proteins > USH complex and associated proteins

Genes in model organisms:
* Homo sapiens (human): USHBP1
* Mus musculus (house mouse): Ushbp1
* Rattus norvegicus (rat): Ushbp1
* Danio rerio (zebrafish): ushbp1

References:
* Ishikawa S et al. Interaction of MCC2, a novel homologue of MCC tumor suppressor, with PDZ-domain Protein AIE-75. Gene 267:101-10 (2001) PMID:11311560
